superpathway of acetate utilization and formation

Organisms with evidence: Fructilactobacillus sanfranciscensis, Clostridium acetobutylicum, Escherichia coli str. K-12 substr. MG1655, Mycoplasmoides pneumoniae M129, Paracoccus denitrificans, Roseovarius nubinhibens ISM, Chlamydomonas reinhardtii, Thermotoga maritima, Salmonella enterica subsp. enterica serovar Typhimurium str. LT2, Clostridium kluyveri, Methanosarcina thermophila, Acetoanaerobium sticklandii, Clostridium acetobutylicum ATCC 824, Homo sapiens, Saccharomyces cerevisiae, Cupriavidus necator
Source: MetaCyc

Reactions in order:
1. phosphate + acetyl-CoA <=> acetyl phosphate + coenzyme A (EC 2.3.1.8; PHOSACETYLTRANS-RXN)
   enzyme: phosphotransacetylase [Lactobacillus sanfranciscensis], encoded by pta (Q9F1X6)
   enzyme: phosphotransacetylase [Clostridium acetobutylicum], encoded by pta (CA_C1742); activated by K+, ammonium; inhibited by Na+
   enzyme: phosphate acetyltransferase [Escherichia coli], encoded by pta (b2297); activated by phosphoenolpyruvate, pyruvate; inhibited by NADH (noncompetitive), pyruvate, NADPH (noncompetitive), phosphoenolpyruvate, ATP (noncompetitive), ADP (noncompetitive); located in cytosol
   enzyme: phosphotransacetylase, gene not recorded; cofactors: K+; inhibited by phosphate, Na+, sulfate, arsenate
   enzyme: phosphate acetyltransferase [Mycoplasma pneumoniae], encoded by pta (MPN_428); located in cytosol
   enzyme: phosphotransacetylase, gene not recorded
   enzyme: phosphate acetyltransferase [Paracoccus denitrificans], encoded by pta (P39197)
   enzyme: phosphate acetyltransferase, gene not recorded
   enzyme: phosphate acetyltransferase [Roseovarius nubinhibens], encoded by pta (A3SR26)
   enzyme: phosphate acetyltransferase [Escherichia coli], encoded by eutD (b2458); activated by pyruvate; located in cytosol
   enzyme: phosphate acetyltransferase [Chlamydomonas reinhardtii], encoded by PAT2 (A8IZZ9); located in chloroplast
   enzyme: phosphate acetyltransferase [Thermotoga maritima], encoded by pta (TM_1130); activated by Mg2+, ammonium chloride; inhibited by ammonium sulfate; located in cytosol
   enzyme: phosphate acetyltransferase [Salmonella enterica], encoded by pduL (STM2047)
   enzyme: phosphate acetyltransferase [Clostridium kluyveri], encoded by pta (A5N801)
   enzyme: phosphate acetyltransferase [Methanosarcina thermophila], encoded by pta; located in plasma membrane
   follows step 3
2. ADP + acetyl phosphate <=> ATP + acetate (EC 2.7.2.15, 2.7.2.1; ACETATEKIN-RXN)
   enzyme: acetate kinase [Salmonella enterica], encoded by eutP (STM2469), eutQ (STM2468)
   enzyme: acetate kinase, gene not recorded
   enzyme: acetate kinase [[Clostridium] sticklandii], encoded by ackA (E3PRH0)
   enzyme: acetate kinase [Escherichia coli], encoded by purT (b1849); located in cytosol
   enzyme: acetate kinase [Thermotoga maritima], encoded by ackA (TM_0274); cofactors: Mn2+; located in cytosol
   enzyme: acetate kinase [Clostridium acetobutylicum], encoded by ackA (CA_C1743); cofactors: Mn2+; inhibited by p-hydroxymercuribenzoate, Hg2+
   enzyme: acetate kinase, gene not recorded (protein Ack); cofactors: Mg2+; inhibited by phenylglyoxal, diethylpyrocarbonate
   enzyme: acetate kinase, gene not recorded; activated by Mg2+ (allosteric)
   enzyme: acetate kinase [Escherichia coli], encoded by ackA (b2296); cofactors: Mg2+; inhibited by p-chloromercuribenzoate; located in cytosol
   enzyme: acetate kinase [Chlamydomonas reinhardtii], encoded by ACK1 (A8J000); located in chloroplast
   enzyme: acetate kinase [Clostridium kluyveri], encoded by ackA (CKL_1391)
   enzyme: acetate kinase [Mycoplasma pneumoniae], encoded by ackA (MPN_533); located in cytosol
   enzyme: acetate kinase [Methanosarcina thermophila], encoded by ack
3. coenzyme A + acetate + ATP <=> acetyl-CoA + diphosphate + AMP (EC 6.2.1.1; ACETATE--COA-LIGASE-RXN)
   enzyme: acetyl-coA synthetase [Homo sapiens], encoded by ACAS2 (Q9NR19); inhibited by propanoate (competitive), acetoacetate (competitive); located in cytosol
   enzyme: acetyl CoA synthetase [Saccharomyces cerevisiae], encoded by ACS1 (YAL054C), ACS2 (YLR153C)
   enzyme: acetate:CoA ligase (AMP-forming) [Cupriavidus necator], encoded by acsA (H16_A2525); activated by 3-hydroxypropanoate (allosteric)
   enzyme: acetyl-CoA synthetase (AMP-forming) [Escherichia coli], encoded by acs (b4069); cofactors: Mg2+; located in cytosol

Genes (15): pta, eutD, PAT2, pduL, eutP, ackA, purT, ACK1, eutQ, ack, ACAS2, ACS1, ACS2, acsA, acs

Identifier: ACETATEUTIL-PWY
Synonyms: superpathway of acetic acid utilization and formation
Pathway class: Carboxylic Acid Degradation
Sub-pathways: acetate and ATP formation from acetyl-CoA I; acetate conversion to acetyl-CoA
Expected taxonomic range: Bacteria; Archaea
